A glycan

## Properties
Mass: 3537.2
Composition: (Gal)4 (GlcNAc)6 (Man)3 (Neu5Ac)4

This glycan is (Gal)4 (GlcNAc)6 (Man)3 (Neu5Ac)4.
KEGG glycan G03729

## Cross-references
CCSD
GlyTouCan: G70072FZ
JCGGDB: JCGG-STR010402
